Glycolysis in Borreliella burgdorferi (strain ATCC 35210 / DSM 4680 / CIP 102532 / B31) (Borrelia burgdorferi)

Class: Carbohydrate degradation

Sub-pathway: D-glyceraldehyde 3-phosphate and glycerone phosphate from D-glucose
Step 2 of 4: Glucose-6-phosphate isomerase, gene pgi (BB_0730), UniProt O51672, EC 5.3.1.9
  alpha-D-glucose 6-phosphate = beta-D-fructose 6-phosphate [RHEA:11816]
  Location: Cytoplasm
  Evidence for the pathway: by sequence model
Step 3 of 4: ATP-dependent 6-phosphofructokinase, gene pfkA (BB_0727), UniProt O51669, EC 2.7.1.11
  beta-D-fructose 6-phosphate + ATP = beta-D-fructose 1,6-bisphosphate + ADP + H(+) [RHEA:16109]
  Cofactors: Mg(2+)
  Location: Cytoplasm
  Function: Catalyzes the phosphorylation of D-fructose 6-phosphate to fructose 1,6-bisphosphate by ATP, the first committing step of glycolysis.
  Evidence for the pathway: by sequence model
Step 3 of 4: Pyrophosphate--fructose 6-phosphate 1-phosphotransferase, gene pfp (BB_0020), UniProt P70826, EC 2.7.1.90
  beta-D-fructose 6-phosphate + diphosphate = beta-D-fructose 1,6-bisphosphate + phosphate + H(+) [RHEA:13613] PMID:10545221
  Cofactors: Mg(2+)
  Regulation: Non-allosteric.
  Location: Cytoplasm
  Function: Catalyzes the phosphorylation of D-fructose 6-phosphate, the first committing step of glycolysis. Uses inorganic phosphate (PPi) as phosphoryl donor instead of ATP like common ATP-dependent phosphofructokinases (ATP-PFKs), which renders the reaction reversible, and can thus function both in glycolysis and gluconeogenesis. Consistently, PPi-PFK can replace the enzymes of both the forward (ATP-PFK) and reverse (fructose-bisphosphatase (FBPase)) reactions.
  Evidence for the pathway: by sequence model
Step 4 of 4: Fructose-bisphosphate aldolase, gene fba (BB_0445), UniProt O51401, EC 4.1.2.13
  beta-D-fructose 1,6-bisphosphate = D-glyceraldehyde 3-phosphate + dihydroxyacetone phosphate [RHEA:14729]
  Cofactors: Zn(2+)
  Function: Catalyzes the aldol condensation of dihydroxyacetone phosphate (DHAP or glycerone-phosphate) with glyceraldehyde 3-phosphate (G3P) to form fructose 1,6-bisphosphate (FBP) in gluconeogenesis and the reverse reaction in glycolysis.

Sub-pathway: D-glyceraldehyde 3-phosphate from glycerone phosphate
Step 1 of 1: Triosephosphate isomerase, gene tpiA (BB_0055), UniProt Q59182, EC 5.3.1.1
  D-glyceraldehyde 3-phosphate = dihydroxyacetone phosphate [RHEA:18585]
  Location: Cytoplasm
  Function: Involved in the gluconeogenesis. Catalyzes stereospecifically the conversion of dihydroxyacetone phosphate (DHAP) to D-glyceraldehyde-3-phosphate (G3P).
  Evidence for the pathway: by sequence model

Sub-pathway: pyruvate from D-glyceraldehyde 3-phosphate
Step 1 of 5: Glyceraldehyde-3-phosphate dehydrogenase, gene gap (BB_0057), UniProt P46795, EC 1.2.1.12
  D-glyceraldehyde 3-phosphate + phosphate + NAD(+) = (2R)-3-phospho-glyceroyl phosphate + NADH + H(+) [RHEA:10300]
  Location: Cytoplasm
  Function: Catalyzes the oxidative phosphorylation of glyceraldehyde 3-phosphate (G3P) to 1,3-bisphosphoglycerate (BPG) using the cofactor NAD. The first reaction step involves the formation of a hemiacetal intermediate between G3P and a cysteine residue, and this hemiacetal intermediate is then oxidized to a thioester, with concomitant reduction of NAD to NADH. The reduced NADH is then exchanged with the second NAD, and the thioester is attacked by a nucleophilic inorganic phosphate to produce BPG.
  Evidence for the pathway: curator inference
Step 2 of 5: Phosphoglycerate kinase, gene pgk (BB_0056), UniProt Q59181, EC 2.7.2.3
  (2R)-3-phosphoglycerate + ATP = (2R)-3-phospho-glyceroyl phosphate + ADP [RHEA:14801]
  Location: Cytoplasm
Step 3 of 5: 2,3-bisphosphoglycerate-dependent phosphoglycerate mutase, gene gpmA (BB_0658), UniProt O51602, EC 5.4.2.11
  (2R)-2-phosphoglycerate = (2R)-3-phosphoglycerate [RHEA:15901]
  Function: Catalyzes the interconversion of 2-phosphoglycerate and 3-phosphoglycerate.
  Evidence for the pathway: by sequence model
Step 4 of 5: Enolase, gene eno (BB_0337), UniProt O51312, EC 4.2.1.11
  (2R)-2-phosphoglycerate = phosphoenolpyruvate + H2O [RHEA:10164]
  Cofactors: Mg(2+)
  Location: Cytoplasm. Secreted. Cell surface
  Evidence for the pathway: by sequence model
Step 5 of 5: Pyruvate kinase, gene pyk (BB_0348), UniProt O51323, EC 2.7.1.40
  pyruvate + ATP = phosphoenolpyruvate + ADP + H(+) [RHEA:18157]
  Cofactors: Mg(2+), K(+)
